16 alpha-iodoestradiol
Rattus norvegicus, Comparative Toxicogenomics Database, MeSH C024871

16 alpha-iodoestradiol binds to protein:
- Esr2 (PMID 9048584)

Interactions in context:
- 2-hydroxyestradiol inhibits the reaction [16 alpha-iodoestradiol binds to ESR2 protein] (PMID 9048584)
- 4-hydroxyestradiol inhibits the reaction [16 alpha-iodoestradiol binds to ESR2 protein] (PMID 9048584)
- afimoxifene inhibits the reaction [16 alpha-iodoestradiol binds to ESR2 protein] (PMID 9048584)
- Androstenediol inhibits the reaction [16 alpha-iodoestradiol binds to ESR2 protein] (PMID 9048584)
- Clomiphene inhibits the reaction [16 alpha-iodoestradiol binds to ESR2 protein] (PMID 9048584)
- Coumestrol inhibits the reaction [16 alpha-iodoestradiol binds to ESR2 protein] (PMID 9048584)
- Dienestrol inhibits the reaction [16 alpha-iodoestradiol binds to ESR2 protein] (PMID 9048584)
- Diethylstilbestrol inhibits the reaction [16 alpha-iodoestradiol binds to ESR2 protein] (PMID 9048584)
- Estradiol inhibits the reaction [16 alpha-iodoestradiol binds to ESR2 protein] (PMID 9048584)
- Estriol inhibits the reaction [16 alpha-iodoestradiol binds to ESR2 protein] (PMID 9048584)
- Estrone inhibits the reaction [16 alpha-iodoestradiol binds to ESR2 protein] (PMID 9048584)
- Fulvestrant inhibits the reaction [16 alpha-iodoestradiol binds to ESR2 protein] (PMID 9048584)
- Genistein inhibits the reaction [16 alpha-iodoestradiol binds to ESR2 protein] (PMID 9048584)
- Hexestrol inhibits the reaction [16 alpha-iodoestradiol binds to ESR2 protein] (PMID 9048584)
- moxestrol inhibits the reaction [16 alpha-iodoestradiol binds to ESR2 protein] (PMID 9048584)
- Nafoxidine inhibits the reaction [16 alpha-iodoestradiol binds to ESR2 protein] (PMID 9048584)
- Tamoxifen inhibits the reaction [16 alpha-iodoestradiol binds to ESR2 protein] (PMID 9048584)
